Regulation of vascular cell function by bioactive lysophospholipids
Regulation of vascular cell function by bioactive lysophospholipids. A. J. Morris, et al. J Thromb Haemost. ;7(Suppl 1):38-43. PMC2801156, Figure 1

S1P is synthesized intracellularly by sphingosine kinase –catalyzed phosphorylation of sphingosine. Note that dihydrophingosine is also a substrate for this enzyme which forms dihydro S1P. These dihydro derivatives lack the double bond between the C4 and C5 carbon atoms. S1P can be converted to sphingosine by dephosphorylation catalyzed by a selective S1P phosphatase or the broader specificity lipid phosphate phosphatases. S1P can also be degraded by S1P lyase to form hexadecenal and ethanolamine phosphate. The predominant pathway for the production of extracellular LPA is from lysophospholipids, most likely lysophosphatidylcholine by the lysophospholipase D activity of autotaxin. LPA is inactivated by dephosphorylation catalyzed by the broad specificity lipid phosphate phosphatases to form monoacylglycerol. LPA can also be made by phospholipase A2 catalysed hydrolysis of phosphatidic acid. Intracellularly, LPA can be made de novo by acylation of glycerol 3-phosphate for synthesis of di- and tri-glycerides and phospholipids.

Text mining of the figure suggests these Homo sapiens genes: MBTPS1
